pyroptosis (pyroptotic cell death)
Signalling relations curated in SPIKE. Organism: Homo sapiens.
Cell death of pathogen-infected macrophages involving rapid cell lysis and release of pro-inflammatory cell contents 

- Upstream: CASP1 activates (+) pyroptosis by indirect [McIntire 2009, PMID 19156527]